AGPS
Organism: Homo sapiens
Identifier: O00116
Protein name: Alkyldihydroxyacetonephosphate synthase, peroxisomal

Regulation collected from pathway and interaction resources:
1. MYC (Myc proto-oncogene protein) activates AGPS [SPIKE; PMID 17093053]
2. AR (Androgen receptor) regulates transcription of AGPS [HTRIdb; PMID 20610535]
3. ESR1 (Estrogen receptor) regulates transcription of AGPS [HTRIdb; PMID 18414489]
4. Binding partners, no direction known: ATG16L1 [SPIKE; PMID 20562859]; GORASP1 [HuRI, IntAct; PMID 25416956, 31515488, 32296183]

Intercellular roles and location: intracellular